Pathway figure: SakA and MpkC SAPK pathway in Aspergillus fumigatus
Paper: Stress-Activated Protein Kinases in Human Fungal Pathogens. Alison M. Day, et al. Front Cell Infect Microbiol. 2019;9:261. PMC6652806, F3
Candidate Homo sapiens genes, from OCR of the figure and alias matching: PRKAR2B, PRKAR2A, ATF7, TNFSF14, PHKA1, PRKACA, PRKAR1A, PRKAR1B, PRKACB, PRKACG

Caption: The SakA and MpkC SAPK pathway in Aspergillus fumigatus. Both the signaling proteins that regulate SakA and MpkC and the downstream responses are shown. See text for details. Those proteins circled in red are required for A. fumigatus virulence.
